A biosynthetic gene cluster
Organism: Streptococcus agalactiae (NCBI taxon 1311)
Biosynthetic class: saccharide
Locus: AF363056.1
Annotation: completeness unknown, quality questionable.

Genes, in cluster order
cpsD (AAL56367.1; 41 aa, + strand): CpsD
cpsE (AAL56368.1; 449 aa, + strand): CpsE. predicted role: biosynthetic, additional; domains Bac_transf
cpsF (AAL56369.1; 149 aa, + strand): CpsF
cpsG (AAL56370.1; 157 aa, + strand): CpsG. predicted role: biosynthetic, additional; domains Glyco_tran_28_C
cpsH (AAL56371.1; 381 aa, + strand): CpsH
cpsI (AAL56372.1; 322 aa, + strand): CpsI. predicted role: biosynthetic, additional; domains Glycos_transf_2
cpsJ (AAL56373.1; 52 aa, + strand): CpsJ. predicted role: biosynthetic, additional; domains Glycos_transf_2

References: PMID 11773119

This cluster makes capsular polysaccharide (MIBiG BGC0000745).

Compounds
capsular polysaccharide: C49H82N2O39, 1322.4495 Da; SMILES CC(=O)N[C@@H]1[C@H](C[C@@](O[C@H]1[C@@H]([C@@H](CO)O)O)(C(=O)O)O[C@H]2[C@H]([C@H](O[C@H]([C@@H]2O)O[C@@H]3[C@H](O[C@@H]([C@@H]([C@H]3O)NC(=O)C)OC[C@@H]4[C@H]([C@@H]([C@H]([C@H](O4)O[C@H]5[C@H](O[C@H]([C@@H]([C@H]5O[C@H]6[C@@H]([C@H]([C@@H]([C@H](O6)CO)O)O)O)O)O[C@@H]7[C@H](O[C@H]([C@@H]([C@H]7O)O)O)CO)CO)O)O)O)CO)CO)O)O; database ids pubchem:3083207